TBCD: pathway-derived functional interactions
Reactome functional interaction network. Organism: Homo sapiens.

TBCD is functionally linked, without direction, to [same complex, shared input] TBCC, TBCE, TUBA1A, TUBA1B, TUBA1C, TUBA3D, TUBA3E, TUBA4A, TUBA4B, TUBA8, TUBAL3, TUBB1, TUBB2A, TUBB2B, TUBB3, TUBB4A, TUBB4B, TUBB6.
TBCD is functionally linked, without direction, to [shared input] TBCA.
TBCD is inhibited by (-) [inhibition] ARL2.